MNXR199973: reaction in the MetaNetX namespace

Reaction: microcin C intermediate 1 = microcin C intermediate 2 + H(+) + AMP
Mass and charge balanced.
Compounds:
- microcin C intermediate 1 (MNXM1559854; metacycM:CPD-25925), C39H62N17O18PS, charge 0, SMILES CSCC[C@H](NC=O)C(=O)N[C@@H](CCCNC(N)=[NH2+])C(=O)N[C@H](C(=O)NCC(=O)N[C@@H](CC(N)=O)C(=O)N[C@@H](C)C(=O)N[C@@H](CC(N)=O)C(=O)OP(=O)([O-])OC[C@H]1O[C@@H](N2C=NC3=C(N)N=CN=C32)[C@H](O)[C@@H]1O)[C@@H](C)O
- microcin C intermediate 2 (MNXM1559855; metacycM:CPD-25926), C29H49N12O11S, charge 1, SMILES CSCC[C@H](NC=O)C(=O)N[C@@H](CCCNC(N)=[NH2+])C(=O)N[C@H](C(=O)NCC(=O)N[C@@H](CC(N)=O)C(=O)N[C@@H](C)C(=O)NC1CC(=O)NC1=O)[C@@H](C)O
- H(+) (MNXM1; mnx:PROTON), H, charge 1, SMILES [H+]
- AMP (MNXM728294; chebi:456215), C10H12N5O7P, charge -2, SMILES NC1=NC=NC2=C1N=CN2[C@@H]1O[C@H](COP(=O)([O-])[O-])[C@@H](O)[C@H]1O

The same reaction in each source database:
- MetaCyc RXN-23325: microcin C intermediate 1 => microcin C intermediate 2 + AMP + H+
